Activated methyl group (cpd13342) in ModelSEED biochemistry

KEGG C10905

Formed in:
- Selenomethionine <=> Selenohomocysteine + Activated methyl group (rxn06782)
Consumed in:
- L-Histidine + Activated methyl group <=> Hercynine (rxn05935)
- 2-Dimethylaminoethylphosphonate + Activated methyl group <=> 2-Trimethylaminoethylphosphonate (rxn06185)
- 3-Hydroxyanthranilate + Activated methyl group <=> 3-Methoxyanthranilate (rxn06213, EC 2.1.1.-)
- Serotonin + Activated methyl group <=> 5-MeOT (rxn06277, EC 2.1.1.-)
- 4-Dedimethylamino-4-oxo-anhydrotetracycline + 2 Activated methyl group + Amino group donor <=> Anhydrotetracycline (rxn06915)
- NADPH + O2 + H+ + 4-Dedimethylamine-4-oxo-anhydro-7-Cl-tetracycline + 2 Activated methyl group + Amino group donor <=> H2O + NADP + Chlortetracycline (rxn06916)
- 8 Malonyl-CoA + Malonamoyl-CoA + Activated methyl group <=> 4 H2O + 9 CoA + 8 CO2 + 6-Methylpretetramide (rxn06919)
- Glucose-1-phosphate + NTP + Activated methyl group + Amino group donor <=> Phosphate + NDP-N-methyl-L-glucosamine (rxn06928)